Glycan: (Fruf6Fluoro)1 (Gal)1 (Glc)1
KEGG glycan G08957

Properties
  Mass: 506.4
  Composition: (Fruf6Fluoro)1 (Gal)1 (Glc)1

Cross-references
  CCSD
  :
  30636
